MNXR150246: acyl-phosphate:D-glucose phosphotransferase

Reaction: D-glucose + an acyl phosphate = D-glucose 6-phosphate + Carboxylate
Not balanced or not checked.
Compounds:
- D-glucose (MNXM1364061; chebi:4167), C6H12O6, charge 0, SMILES OC[C@H]1OC(O)[C@H](O)[C@@H](O)[C@@H]1O
- an acyl phosphate (MNXM1999; chebi:59918), CO5P*, charge -2, SMILES [*]C(=O)OP(=O)([O-])[O-]
- D-glucose 6-phosphate (MNXM1364111; chebi:61548), C6H11O9P, charge -2, SMILES O=P([O-])([O-])OC[C@H]1OC(O)[C@H](O)[C@@H](O)[C@@H]1O
- Carboxylate (MNXM739615; keggC:C00060), CO2*, charge -1, SMILES [*]C(=O)[O-]
EC numbers: 2.7.1.61 (acyl-phosphate--hexose phosphotransferase)

The same reaction in each source database:
- KEGG R08404 (acyl-phosphate:D-glucose phosphotransferase): Acyl phosphate + D-Glucose <=> Carboxylate + D-Glucose 6-phosphate
